LACS8, long chain acyl-CoA synthetase 8 (Arabidopsis thaliana)
============================================================

Lipid-related gene in the LIPID MAPS Proteome Database (LMP010568). Gene ID 814974. UniProt Q9SJD4.

Synonyms: long-chain acyl-CoA synthetase 8; T23O15.3; T23O15_3
EC Number: 6.2.1.3
Catalytic Activity: ATP + a long-chain fatty acid + CoA = AMP + diphosphate + an acyl-CoA. {ECO:0000269 PubMed:12177484}.
Cofactor: Name=Mg(2+); Xref=ChEBI:CHEBI:18420; Evidence={ECO:0000250};
Function: Activation of long-chain fatty acids for both synthesis of cellular lipids, and degradation via beta-oxidation. Preferentially uses palmitate, palmitoleate, oleate and linoleate.
Pathway: Lipid metabolism; fatty acid metabolism.
Similarity: Belongs to the ATP-dependent AMP-binding enzyme family. {ECO:0000305}.
KEGG pathways: Fatty acid biosynthesis; Fatty acid degradation; Peroxisome
GO function: ATP binding (IEA); long-chain fatty acid-CoA ligase activity (IDA)
GO process: fatty acid metabolic process (TAS); long-chain fatty acid metabolic process (IDA)
GO component: chloroplast envelope (IDA); endoplasmic reticulum (IDA); Golgi apparatus (IDA)
Domains: AMP-binding, conserved site; AMP-dependent synthetase/ligase